Organism: Cereibacter sphaeroides (strain ATCC 17023 / DSM 158 / JCM 6121 / CCUG 31486 / LMG 2827 / NBRC 12203 / NCIMB 8253 / ATH 2.4.1.) (Rhodobacter sphaeroides)

Member: Phosphatidylglycerol--prolipoprotein diacylglyceryl transferase, gene lgt (RHOS4_01550), UniProt Q3J661, EC 2.5.1.145
  L-cysteinyl-[prolipoprotein] + a 1,2-diacyl-sn-glycero-3-phospho-(1'-sn-glycerol) = an S-1,2-diacyl-sn-glyceryl-L-cysteinyl-[prolipoprotein] + sn-glycerol 1-phosphate + H(+) [RHEA:56712]
  Location: Cell inner membrane; Multi-pass membrane protein
  Function: Catalyzes the transfer of the diacylglyceryl group from phosphatidylglycerol to the sulfhydryl group of the N-terminal cysteine of a prolipoprotein, the first step in the formation of mature lipoproteins.
  Evidence for the pathway: by sequence model

Pathway: lipoprotein biosynthesis (diacylglyceryl transfer) (protein modification) in Cereibacter sphaeroides (strain ATCC 17023 / DSM 158 / JCM 6121 / CCUG 31486 / LMG 2827 / NBRC 12203 / NCIMB 8253 / ATH 2.4.1.) (Rhodobacter sphaeroides).
